Relations of Homo sapiens TMCC3 in Comparative Toxicogenomics Database, through Pathway Commons
Pathway Commons computed the links between genes from records about chemicals. Many just mean that two genes share a chemical or a treatment in the cited papers.

TMCC3 has its expression controlled by KDM1A [PMID 29581250]; NOG [PMID 27188386]; TGFB1 [PMID 30165855].
TMCC3 has its state changed by AQP7 [PMID 11972053, 32406909]; AQP9 [PMID 11972053, 19341753, 32406909]; AS3MT [PMID 28537708, 32406909]; CTSL [PMID 23968587, 32406909]; GSTO1 [PMID 16930657, 32406909]; PNP [PMID 12928150, 19248796, 32406909]; SLCO1B1 [PMID 16479312, 32406909].
TMCC3 is affected by 17beta-estradiol [PMID 30165855]; 17beta-hydroxy-5alpha-androstan-3-one [PMID 29581250]; 2-deoxy-D-glucose [PMID 33770205]; 3,4-dichloroaniline [PMID 24172598]; FR900359 [PMID 37730182]; Lactic Acid [PMID 30851411]; N(alpha)-methyl-L-tryptophan [PMID 31054353]; Vincristine [PMID 23649840]; aristolochic acid A [PMID 33212167]; arsenite(3-) [PMID 32406909]; benzo[a]pyrene [PMID 27901495, 30157460]; bisphenol A [PMID 31601247]; bleomycin A2 [PMID 33770205]; butanal [PMID 26079696]; cadmium dichloride [PMID 26472689]; calcitriol [PMID 21592394]; cisplatin [PMID 27392435]; diuron [PMID 24172598]; dorsomorphin [PMID 27188386]; entinostat [PMID 27188386]; enzalutamide [PMID 29581250]; formaldehyde [PMID 20655997]; methylmercury chloride [PMID 28001369]; mocetinostat [PMID 33770205]; nickel sulfate [PMID 16780908].
TMCC3 is affected by pentanal [PMID 26079696]; perfluorooctanoic acid [PMID 36326898]; phenylmercury acetate [PMID 26272509, 27188386]; sunitinib [PMID 31533062]; tacedinaline [PMID 33770205]; testosterone [PMID 21592394]; trichostatin A [PMID 24935251, 27188386]; valproic acid [PMID 19101580, 23179753, 24383497, 24935251, 25979313, 26272509 and 2 more]; vorinostat [PMID 27188386].
TMCC3 is in a complex with G3BP1.